Pathway figure: Unveiling COVID-19-associated organ-specific cell types and cell-specific pathway cascade
Paper: Unveiling COVID-19-associated organ-specific cell types and cell-specific pathway cascade. Ashmita Dey, et al. Brief Bioinform. 2020 Sep 24 :bbaa214. PMC7543283, F11
Candidate Homo sapiens genes, from OCR of the figure and alias matching: ACE2

Caption: To map the results from pathway semantic and PageRank algorithm within the cell environment, in (A) for PAT2 cell type of lung the top three ranked pathways excluding RAS and PPAR signaling pathway are shown, whereas the flowchart in (B) urothelial cells and (C) proximal tubule cells of organ bladder and kidney, respectively, show three ranked pathways including RAS and PPAR signaling pathway. For ileum (D) rnterocyte progenitor cells and (E) cholangiocytes of liver, three pathways excluding RAS and PPAR signaling pathway are reported. As these two pathways are missing in cholangiocytes cell type. These flowcharts of organ-specific cell types help to reveal the information regarding activating other pathways at the time of this epidemic disease.
